KCNK10 (Homo sapiens): relations recorded in HumanCyc
These relations were computed from reaction records, so a cited paper may support only one of the underlying steps.

KCNK10 catalyses a step that follows the step catalysed by ATP1A1 [PMID 2430951, 2477373, 2559024, 2838329, 8798450, 8918259 and 64 more]; ATP1A2 [PMID 2430951, 2477373, 2559024, 2838329, 8798450, 8918259 and 64 more]; ATP1A3 [PMID 2430951, 2477373, 2559024, 2838329, 8798450, 8918259 and 64 more]; ATP1A4 [PMID 2430951, 2477373, 2559024, 2838329, 8798450, 8918259 and 64 more]; ATP1B1 [PMID 2430951, 2477373, 2559024, 2838329, 8798450, 8918259 and 64 more]; ATP1B2 [PMID 2430951, 2477373, 2559024, 2838329, 8798450, 8918259 and 64 more]; ATP1B3 [PMID 2430951, 2477373, 2559024, 2838329, 8798450, 8918259 and 64 more]; FXYD2 [PMID 2430951, 2477373, 2559024, 2838329, 8798450, 8918259 and 64 more]; NKAIN1; NKAIN2; NKAIN3; NKAIN4.
KCNK10 catalyses a step that precedes the step catalysed by ATP1A1 [PMID 2430951, 2477373, 2559024, 2838329, 8798450, 8918259 and 64 more]; ATP1A2 [PMID 2430951, 2477373, 2559024, 2838329, 8798450, 8918259 and 64 more]; ATP1A3 [PMID 2430951, 2477373, 2559024, 2838329, 8798450, 8918259 and 64 more]; ATP1A4 [PMID 2430951, 2477373, 2559024, 2838329, 8798450, 8918259 and 64 more]; ATP1B1 [PMID 2430951, 2477373, 2559024, 2838329, 8798450, 8918259 and 64 more]; ATP1B2 [PMID 2430951, 2477373, 2559024, 2838329, 8798450, 8918259 and 64 more]; ATP1B3 [PMID 2430951, 2477373, 2559024, 2838329, 8798450, 8918259 and 64 more]; FXYD2 [PMID 2430951, 2477373, 2559024, 2838329, 8798450, 8918259 and 64 more]; NKAIN1; NKAIN2; NKAIN3; NKAIN4.
KCNK10 controls transport of the chemical potassium(1+) [PMID 9023774, 9230439, 9452476, 9831708, 10025409, 10219239 and 51 more].